metazachlor
Homo sapiens, Comparative Toxicogenomics Database, MeSH C521990

Metazachlor results in increased expression of mRNA:
- CYP2B6, CYP3A4 (PMID 31465819)

Metazachlor results in increased activity of protein:
- ABCB1 (PMID 18433974)

Effects on cell and tissue processes:
- metazachlor results in increased lipid droplet formation, in Liver, Cell Line (PMID 37046073)
